oxeladin
Homo sapiens, Comparative Toxicogenomics Database, MeSH C005461

Oxeladin results in decreased activity of protein:
- KCNH2 (PMID 28551711)
